MIBiG BGC0000708: lividomycin

Organism: Streptomyces lividus (NCBI taxon 282216)
Biosynthetic class: saccharide
Locus: AJ748832.1
Annotation: completeness unknown, quality questionable.

Compounds
lividomycin: C29H55N5O18, 761.3542 Da; SMILES C1[C@H]([C@@H]([C@H]([C@@H]([C@H]1N)O[C@@H]2[C@@H](C[C@@H]([C@H](O2)CO)O)N)O[C@H]3[C@@H]([C@@H]([C@H](O3)CO)O[C@@H]4[C@@H]([C@H]([C@@H]([C@@H](O4)CN)O[C@@H]5[C@H]([C@H]([C@@H]([C@H](O5)CO)O)O)O)O)N)O)O)N; bioactivity: antibacterial; database ids pubchem:72394

Genes, in cluster order
CAG38690.1 (687 aa, + strand): hypothetical protein
CAG38691.1 (131 aa, - strand): hypothetical protein
CAG38692.1 (329 aa, + strand): transport protein. predicted role: transport
CAG38693.1 (325 aa, + strand): transport protein. predicted role: transport
CAG38694.1 (692 aa, + strand): transport protein. predicted role: transport
livE (CAG38695.1; 339 aa, + strand): putative 3-amino-2,3-dideoxy-scyllo-inositol 1-dehydrogenase. predicted role: biosynthetic; domains ADSI-DH, ADH_N, ADH_zinc_N
livS (CAG38696.1; 424 aa, + strand): putative L-glutamine:ketocyclitol aminotransferase. predicted role: biosynthetic; domain order Aminotran_1_2
livC (CAG38697.1; 384 aa, + strand): putative 2-deoxy-scyllo-inosose synthase/cyclase. predicted role: biosynthetic; domains DOIS, DHQ_synthase
livM (CAG38698.1; 414 aa, + strand): putative UDP-NAc-glucosamine:2-deoxystreptamine 4-glycosyltransferase. predicted role: biosynthetic, additional; domains Glycos_transf_1
livT (CAG38699.1; 601 aa, + strand): putative ABC-transporter, ATP-binding protein. predicted role: transport
livU (CAG38700.1; 621 aa, + strand): putative ABC-transporter, ATP-binding protein. predicted role: transport
livQ (CAG38701.1; 546 aa, + strand): putative lividomycin 6'-dehydrogenase
livN (CAG38702.1; 299 aa, + strand): putative Fe-S oxidoreductase
livP (CAG38703.1; 229 aa, + strand): putative phosphatasein lividomycin pathway. predicted role: biosynthetic, additional
livF (CAG38704.1; 357 aa, + strand): putative glycosyltransferase
livD (CAG38705.1; 252 aa, + strand): putative 2-N-acetylhexosamine deacetylase. predicted role: biosynthetic, additional; domains PIG-L
livL (CAG38706.1; 617 aa, - strand): putative lividomycin production gene. predicted role: biosynthetic, additional; domains NeoL
livB (CAG38707.1; 416 aa, + strand): putative 6'-aminotransferase. predicted role: biosynthetic, additional; domain order Aminotran_3
livK (CAG38708.1; 456 aa, - strand): putative lividomycin-phosphate phosphatase. predicted role: biosynthetic, additional; domains strK1
livI (CAG38709.1; 166 aa, + strand): putative regulator component
livH (CAG38710.1; 170 aa, + strand): putative regulator component
livG (CAG38711.1; 407 aa, + strand): putative regulator component
livA (CAG38712.1; 1355 aa, - strand): putative lividomycin production protein
livX (CAG38713.1; 80 aa, - strand): putative lividomycin production protein
livO (CAG38714.1; 62 aa, - strand): putative topoisomerase IA fragment
livV (CAG38715.1; 430 aa, + strand): putative lividomycin production protein
livW (CAG38716.1; 458 aa, + strand): putative Fe-S oxidoreductase. predicted role: biosynthetic, additional; domains PF04055
livY (CAG38717.1; 238 aa, + strand): putative dehydrogenase. predicted role: biosynthetic, additional; domain order PKS_KR
livZ (CAG38718.1; 407 aa, - strand): putative coenzyme PQQ synthesis protein. predicted role: biosynthetic, additional; domains PF04055
CAG38719.1 (153 aa, + strand): putative nitrate reductase component

References: PMID 19362651, doi:10.1002/9780470149676.ch2